Reaction: diphosphate (MNXM11) + Coniferonyl-coa (MNXM145706) + AMP (MNXM728294) = Coniferonic acid (18:4(5Z,9Z,12Z,15Z)) (MNXM145806) + ATP (MNXM3) + CoA (MNXM727276)
Not balanced or not checked.
Compounds:
- diphosphate (MNXM11; chebi:33019), HO7P2, charge -3, SMILES [H]OP(=O)([O-])OP(=O)([O-])[O-]
- Coniferonyl-coa (MNXM145706; biggM:cacoa)
- AMP (MNXM728294; chebi:456215), C10H12N5O7P, charge -2, SMILES NC1=NC=NC2=C1N=CN2[C@@H]1O[C@H](COP(=O)([O-])[O-])[C@@H](O)[C@H]1O
- Coniferonic acid (18:4(5Z,9Z,12Z,15Z)) (MNXM145806; biggM:ca)
- ATP (MNXM3; chebi:30616), C10H12N5O13P3, charge -4, SMILES NC1=NC=NC2=C1N=CN2[C@@H]1O[C@H](COP(=O)([O-])OP(=O)([O-])OP(=O)([O-])[O-])[C@@H](O)[C@H]1O
- CoA (MNXM727276; chebi:57287), C21H32N7O16P3S, charge -4, SMILES CC(C)(COP(=O)([O-])OP(=O)([O-])OC[C@H]1O[C@@H](N2C=NC3=C2N=CN=C3N)[C@H](O)[C@@H]1OP(=O)([O-])[O-])[C@@H](O)C(=O)NCCC(=O)NCCS

The same reaction in each source database:
- BiGG: AMP C10H12N5O7P + H+ + Diphosphate + Coniferonyl-coa = ATP C10H12N5O13P3 + Coenzyme A + Coniferonic acid (18:4(5Z,9Z,12Z,15Z))
- ModelSEED: ATP + CoA + coniferonic acid (18:4(5Z,9Z,12Z,15Z)) = PPi + AMP + H+ + coniferonyl-coa

Names: Coniferonic acid:CoA ligase (AMP-forming); R_CACOAL

Source identifiers: BiGG CACOAL, ModelSEED rxn34746
MetaNetX MNXR96442
